# PREPL
Organism: Homo sapiens
Identifier: Q4J6C6
Protein name: Prolyl endopeptidase-like

Regulation collected from pathway and interaction resources:
AR (Androgen receptor) regulates transcription of PREPL [HTRIdb; PMID 20610535]
Binding partners, no direction known: COIL [HPRD, SPIKE; PMID 16713569]

Intercellular roles and location: intracellular, receptor